EC 7.2.2.14: P-type Mg2+ transporter (BRENDA) (part 3 of 4)

Source tissue:
- constitutive expression of MgtE; Aeromonas hydrophila, Cytobacillus firmus, Providencia stuartii [Maguire 2006b]
- constitutive expression of corA; Salmonella enterica subsp. enterica serovar Typhimurium [Maguire 2006b]
- expression mainly in plant aerial tissues when Mg2+ levels are high in the soil or growth medium; Arabidopsis thaliana [Mao 2014]
- nonrepressible constitutive expression of CorA; Salmonella enterica subsp. enterica serovar Typhimurium [Papp-Wallace 2007]
- anther (mature, MGT9); Arabidopsis thaliana [Chen 2009]
- brain; Rattus norvegicus [Liapi 2008, Liapi 2009a, Liapi 2009b]
- cerebellum; Rattus norvegicus [Liapi 2009b]
- DT-40B cell; Gallus gallus [Deason-Towne 2011]
- frontal lobe; Rattus norvegicus [Liapi 2009b]
- gill; Mytilus galloprovincialis [Pagliarani 2008]
- heart; Rattus norvegicus [Taffet 1992, Devika 2008, Mujkosova 2008]
- HEK-293 cell; Homo sapiens [Piskacek 2009, Huang 2021]
- hippocampus; Rattus norvegicus [Liapi 2009b]
- hypothalamus; Rattus norvegicus [Liapi 2009b]
- kidney (Madin-Darby kidney cell, basolateral localization of both endogenous and ectopically expressed transporter CNNM4. Single knockdown of my1B, a cargo-recognition subunit of AP-1B, does not affect basolateral localization, but simultaneous knockdown of the my1A subunit of AP-1A abrogates localization); Homo sapiens [Hirata 2014]
- leaf (vascular tissue); Arabidopsis thaliana [Chen 2009]
- malpighian tubule; Triatoma infestans [de Azeredo-Oliveira 2012]
- mantle; Mytilus galloprovincialis [Pagliarani 2008]
- pons; Rattus norvegicus [Liapi 2009b]
- root (young); Arabidopsis thaliana [Chen 2009]
- salivary gland; Triatoma infestans, Panstrongylus megistus [Anhe 2017]
- striatum; Rattus norvegicus [Lin 2018]

Post-translational modification:
- disulfide bonds do not participate in tetramer formation; Escherichia coli [Wang 2006]
- phosphoprotein; Escherichia coli [Subramani 2016]

Variants:
- Alr1p mutants show 25-30% reduced Mg2+ content but fail to accumulate Mg2+; Saccharomyces cerevisiae [Papp-Wallace 2007]
- Mg2+-ATPase activities of CF1 deficient in its inhibitory epsilon subunit, CF1-epsilon, are sensitive to inhibition by melittin and by cetyltrimethylammonium bromide. Sulfite-activated Mg2+-ATPase activity of CF1-epsilon is inhibited by cetyltrimethylammonium bromide; Escherichia coli [Datiles 2008]
- conditional knock-down of MRS2 by stable long-term expression of specific shRNA in HEK-293 cells results in loss of mitochondrial Mg2+ uptake and cell death, overview; Homo sapiens [Piskacek 2009]
- deletion mutant Gly4alpha5alpha6, site-directed mutagenesis, structural alterations and Mg2+ transport in comparison to the wild-type enzyme, overview; Thermotoga maritima [Payandeh 2008]
- enzyme knockout mutant causes hypersensitivity to the lactoperoxidase system. Repression of the Mg2+ stimulon by Mg2+ does not change the lactoperoxidase sensitivity of either wild-type or mutant. Prior exposure to Ni2+, which is also transported by the enzyme, strongly sensitizes wild-type, but not the mutant. Ni2+-dependent sensitzation is suppressed by the enzyme-specific inhibior Co(III)hexaammine; Escherichia coli, Salmonella enterica [Sermon 2005]
- enzyme knockout mutant, study on uptake of Fe2+; Salmonella enterica [Papp 2004]
- functional complementation of Salmonella mutant strain MM281 by MGT9, disruption of MGT9 leads to abortion of half of the mature pollen grains in a heterozygous mutant and MGT9 RNAi transgenic plants, the homogenous mutation is lethal; Arabidopsis thaliana [Chen 2009]
- gain-of-function mutations, obtained upon random mutagenesis, map to the conserved primary sequences blocking in the central part of Mrs2, while site-directed mutations in several conserved sequences reduce Mrs2p-mediated Mg2+ uptake and decrease group II intron splicing both resulting in reduced steady-state Mg2+ concentrations, overview; Saccharomyces cerevisiae [Weghuber 2006]
- mutant atmrs2-2 lacks any domain sufficiently hydrophobic to insert in a membrane and does not complement the yeast mutant, as does sibling atmrs2-1; Arabidopsis thaliana [Maguire 2006b]
- mutation of residues near L294/M291 alters the transport properties of CorA; Thermotoga maritima [Papp-Wallace 2007]
- mutations of mgtA, mgtB, and corA result in protein incapable of Mg2+ ransport, the Mg2+ transport mutant MM281 can be rescued by complementation with corA from Bacillus firmus strain OB4 or Providencia stuartii, mutation of corA leads to attenuation of virulence and to other defects, but not to growth defects, the CorA-mediated Ni2+ uptake is 2fold increased in a phoP strain compared to wild-type without any increase in the amount of CorA protein; Salmonella enterica subsp. enterica serovar Typhimurium [Maguire 2006b]
- purified recombinant periplasmic domain of enzyme retains its substrate binding ability as native enzyme; Escherichia coli [Wang 2006]
- selection of Mg2+ transport defect corA mutants by screening for Co2+ resistant strains, since accumulation of Co2+ is tosic for the cells; Escherichia coli [Papp-Wallace 2007]
- the mgtAmgtCB mutant strain is dependent on CorA for Mg2+ uptake and is completely growth-inhibited by cation hexaamines, Mrs2p mutants can be complemented by bacterial CorA, mrs2 mutants decreases Mg2+ uptake and Mg2+ content in the mitochondria by 62%; Saccharomyces cerevisiae [Papp-Wallace 2007]
- C191A (elimination of the only Cys residue of enzyme, mutant forms a tetramer like wild-type); Escherichia coli [Wang 2006]
- C191S (mutant retains function); Salmonella enterica [Warren 2004]
- C191S/C317 (addition of a Cys residue to enzyme cytoplasmic C-terminus, mutant retains function); Salmonella enterica [Warren 2004]
- construction of the the isogenic mrs2D deletion strain DBY mrs2-1, and the mrs2D/lpe10D double disruptant DBY747 mrs2-2, lpe10-2, Mrs2p coiled-coil mutations results in elevated Mg21 influx into mitochondria; Saccharomyces cerevisiae [Schindl 2007]
- D235R (loss-of-function mutation, site-directed mutagenesis, growth phenotype, overview); Saccharomyces cerevisiae [Weghuber 2006]
- D244K (loss-of-function mutation, site-directed mutagenesis, growth phenotype, overview); Saccharomyces cerevisiae [Weghuber 2006]
- D253F (site-directed mutagenesis, structural alterations and Mg2+ transport in comparison to the wild-type enzyme, overview); Thermotoga maritima [Payandeh 2008]
- D253K (site-directed mutagenesis, structural alterations and Mg2+ transport in comparison to the wild-type enzyme, overview); Thermotoga maritima [Payandeh 2008]
- D253W (site-directed mutagenesis, structural alterations and Mg2+ transport in comparison to the wild-type enzyme, overview); Thermotoga maritima [Payandeh 2008]
- D373N (inactive); Escherichia coli [Subramani 2016]
- E130A (mutant enzyme is expressed at the cell surface and exhibits a smaller change in fluorescence signal than the wild-type enzyme); Thermus parvatiensis [Huang 2021]
- E206R (site-directed mutagenesis, structural alterations and Mg2+ transport in comparison to the wild-type enzyme, overview); Thermotoga maritima [Payandeh 2008]
- E281A the mutant shows no significant changes in apparent Mg2+ affinity; Salmonella enterica [Moomaw 2010]
- E281K/K287E the apparent cation affinity of the double mutant is identical to that of wild type enzyme; Salmonella enterica [Moomaw 2010]
- E281L the mutant shows no significant changes in apparent Mg2+ affinity; Salmonella enterica [Moomaw 2010]
- E281Q the mutant shows no significant changes in apparent Mg2+ affinity; Salmonella enterica [Moomaw 2010]
- E281R the mutant shows no significant changes in apparent Mg2+ affinity; Salmonella enterica [Moomaw 2010]
- E285A non-functional mutant; Salmonella enterica [Moomaw 2010]
- E285D non-functional mutant; Salmonella enterica [Moomaw 2010]
- E285K non-functional mutant; Salmonella enterica [Moomaw 2010]
- E285Q non-functional mutant; Salmonella enterica [Moomaw 2010]
- E285R non-functional mutant; Salmonella enterica [Moomaw 2010]
- E316K (site-directed mutagenesis, structural alterations and Mg2+ transport in comparison to the wild-type enzyme, overview); Thermotoga maritima [Payandeh 2008]
- E316K/E320A (site-directed mutagenesis, with mutation of Gly4alpha5alpha6, structural alterations and Mg2+ transport in comparison to the wild-type enzyme, overview); Thermotoga maritima [Payandeh 2008]
- E320K (site-directed mutagenesis, structural alterations and Mg2+ transport in comparison to the wild-type enzyme, overview); Thermotoga maritima [Payandeh 2008]
- E341D site-directed mutagenesis, the substitution in the loop region of Mrs2p does not influence conductance of the Mg2+ channel; Saccharomyces cerevisiae [Schindl 2007]
- E341K site-directed mutagenesis, the substitution in the loop region of Mrs2p abolish conductance of the Mg2+ channel; Saccharomyces cerevisiae [Schindl 2007]
- E342D site-directed mutagenesis, the substitution in the loop region of Mrs2p does not influence conductance of the Mg2+ channel; Saccharomyces cerevisiae [Schindl 2007]
- E342K site-directed mutagenesis, the substitution in the loop region of Mrs2p abolish conductance of the Mg2+ channel; Saccharomyces cerevisiae [Schindl 2007]
- E357A (the Mg2+ binding site mutant is properly expressed at the cell surface. It produces little change in the fluorescence signal compared to the level of the wild-type); Homo sapiens [Huang 2021]
- G129A (mutant enzyme is expressed at the cell surface and exhibits a smaller change in fluorescence signal than the wild-type enzyme); Thermus parvatiensis [Huang 2021]
- G356A (the Mg2+ binding site mutant is properly expressed at the cell surface. It produces little change in the fluorescence signal compared to the level of the wild-type); Homo sapiens [Huang 2021]
- K287E the mutation demonstrates a modest decrease in apparent Mg2+ affinity of 2-4fold, the mutation does not affect enzyme function significantly, although apparent Mg2+ affinity is decreased about 10fold; Salmonella enterica [Moomaw 2010]
- K287Q the mutation does not affect enzyme function significantly, although apparent Mg2+ affinity is decreased about 10fold; Salmonella enterica [Moomaw 2010]
- K287R the mutation does not affect enzyme function significantly, although apparent Mg2+ affinity is decreased about 10fold; Salmonella enterica [Moomaw 2010]
- L323A/L324A (mutation in potential basolateral sorting signal, does not affect basolateral localization of isoform CNNM4); Homo sapiens [Hirata 2014]
- L550A/L551A/L552A (mutation in potential basolateral sorting signal, does not affect basolateral localization of isoform CNNM4); Homo sapiens [Hirata 2014]
- L575A/L576A (mutation in potential basolateral sorting signal, mutant protein is expressed on both apical and basolateral surfaces in approximately half of the observed cells); Homo sapiens [Hirata 2014]
- L575A/L576A/L758A/L759A/L765A/L766A (mutation in potential basolateral sorting signals, mutant protein is found on both apical and basolateral surfaces in almost all of the observed cells. Mutation disrupts interaction with my1A and my1B); Homo sapiens [Hirata 2014]
- L578A/L579A (mutation in potential basolateral sorting signal, mutant vprotein is observed throughout the cytoplasm); Homo sapiens [Hirata 2014]
- L758A/L759A (mutation in potential basolateral sorting signal, mutant protein is expressed on both apical and basolateral surfaces in approximately half of the observed cells); Homo sapiens [Hirata 2014]
- L765A/L766A (mutation in potential basolateral sorting signal, mutant protein is expressed on both apical and basolateral surfaces in approximately half of the observed cells); Homo sapiens [Hirata 2014]
- M1301 (gain-of-function mutation, random mutagenesis); Saccharomyces cerevisiae [Weghuber 2006]
- M299A (mutant with decreased cation affinity); Salmonella enterica subsp. enterica serovar Typhimurium [Smith 1998a]
- M299C (cross-linking in presence of Cu(II)-1,10-phenanthroline); Salmonella enterica [Warren 2004]
- M299C (mutant with decreased cation affinity); Salmonella enterica subsp. enterica serovar Typhimurium [Smith 1998a]
- N250A (the mutant is successfully expressed at the cell membrane surface and exhibits the loss of Mg2+ export activity); Homo sapiens [Huang 2021]
- N323A (the mutant enzyme is not properly expressed at the cell surface); Homo sapiens [Huang 2021]
- N90A (the mutant enzyme is not expressed at the cell surface); Thermus parvatiensis [Huang 2021]
- P303I (site-directed mutagenesis, structural alterations and Mg2+ transport in comparison to the wild-type enzyme, overview); Thermotoga maritima [Payandeh 2008]
- P360A (mutation abolishes the Mg2+ export activity of CNNM2); Homo sapiens [Huang 2021]
- P555A (the MgtB mutant is functional for transporting Mg2+ to support growth in low Mg2+ media and shows higher replication within macrophages compared to the wild type); Salmonella enterica [Choi 2017]
- P556A (the MgtB mutant is functional for transporting Mg2+ to support growth in low Mg2+ media and shows higher replication within macrophages compared to the wild type); Salmonella enterica [Choi 2017]
- R173E (loss-of-function mutation, site-directed mutagenesis, growth phenotype, overview); Saccharomyces cerevisiae [Weghuber 2006]
- R768E (isoform Alr2p, stimulation of Mg2+-transport activity of enzyme); Saccharomyces cerevisiae [Wachek 2006]
- S196P (the mutant is successfully expressed at the cell membrane surface and exhibits the loss of Mg2+ export activity. The mutation is associated with Jalili syndrome); Homo sapiens [Huang 2021]
- S200Y (the mutant is successfully expressed at the cell membrane surface and exhibits the loss of Mg2+ export activity. The mutation is associated with Jalili syndrome); Homo sapiens [Huang 2021]
- S269A (the mutant enzyme is not properly expressed at the cell surface); Homo sapiens [Huang 2021]
- S273A (mutant enzyme is not expressed); Homo sapiens [Huang 2021]
- S274C (cross-linking in presence of Cu(II)-1,10-phenanthroline); Salmonella enterica [Warren 2004]
- S43A (the mutant enzyme is not expressed at the cell surface); Thermus parvatiensis [Huang 2021]
- S47A (mutant enzyme is expressed at the cell surface and exhibits a smaller change in fluorescence signal than the wild-type enzyme); Thermus parvatiensis [Huang 2021]
- T106C/C282A (addition of Na+ to the mutant in the absence of Mg2+ causes the loss of the cross-linked dimer); Thermus parvatiensis [Huang 2021]
- T270C (cross-linking in presence of Cu(II)-1,10-phenanthroline); Salmonella enterica [Warren 2004]
- T336I (the mutation weakens the affinity of the enzyme for ATP); Thermus parvatiensis [Huang 2021]
- V101A (mutant with increased melting temperature (Tm value) of 8.4°C); Thermus parvatiensis [Huang 2021]
- V101A/G115A (mutant with increased melting temperature (Tm value) of 8.9°C); Thermus parvatiensis [Huang 2021]
- V194E (site-directed mutagenesis, structural alterations and Mg2+ transport in comparison to the wild-type enzyme, overview); Thermotoga maritima [Payandeh 2008]
- V194E/E206R (site-directed mutagenesis, structural alterations and Mg2+ transport in comparison to the wild-type enzyme, overview); Thermotoga maritima [Payandeh 2008]
- Y255A (the mutation weakens the affinity of the enzyme for ATP); Thermus parvatiensis [Huang 2021]
- Y255A/T336I (the mutant loses ATP-binding activity und shows low Mg2+ export activity); Thermus parvatiensis [Huang 2021]
- Y292C (cross-linking in presence of Cu(II)-1,10-phenanthroline and spontaneously); Salmonella enterica [Warren 2004]
- Y292C (mutant with decreased transport properties); Salmonella enterica subsp. enterica serovar Typhimurium [Smith 1998a]
- Y292F (mutant with decreased transport properties); Salmonella enterica subsp. enterica serovar Typhimurium [Smith 1998a]
- Y292I (mutant with decreased transport properties); Salmonella enterica subsp. enterica serovar Typhimurium [Smith 1998a]
- Y292S (mutant with decreased transport properties); Salmonella enterica subsp. enterica serovar Typhimurium [Smith 1998a]
- Y307A (mutant with decreased cation affinity); Salmonella enterica subsp. enterica serovar Typhimurium [Smith 1998a]
- Y307F (mutant with decreased cation affinity); Salmonella enterica subsp. enterica serovar Typhimurium [Smith 1998a]
- Y307S (mutant with decreased cation affinity); Salmonella enterica subsp. enterica serovar Typhimurium [Smith 1998a]
- Y351A (mutation in potential basolateral sorting signal, does not affect basolateral localization of isoform CNNM4); Homo sapiens [Hirata 2014]
- Y405A (mutation in potential basolateral sorting signal, does not affect basolateral localization of isoform CNNM4); Homo sapiens [Hirata 2014]
- Y488A (mutation in potential basolateral sorting signal, does not affect basolateral localization of isoform CNNM4); Homo sapiens [Hirata 2014]
- Y581A (mutation in potential basolateral sorting signal, does not affect basolateral localization of isoform CNNM4); Homo sapiens [Hirata 2014]
- Y708A (mutation in potential basolateral sorting signal, mutant vprotein is observed throughout the cytoplasm); Homo sapiens [Hirata 2014]

Subunits:
- CorA contains an unusually long ion pore putatively gated by hydrophobic residues near the intracellular end and by universally conserved asparagine residues at the periplasmic entrance; Thermotoga maritima [Payandeh 2008]
- MgtC epitope tagging, overview; Salmonella enterica [Retamal 2009]
- isoforms Alr1p and Alr2p form homo-oligomers as well as hetero-oligomers; Saccharomyces cerevisiae [Wachek 2006]
- secondary structure determination; Thermotoga maritima [Maguire 2006b]
- secondary structure determination and analysis; Thermotoga maritima [Papp-Wallace 2007]
- structural basis for Mg2+ homeostasis and the CorA translocation cycle, open state model and two-state model, overview; Thermotoga maritima [Payandeh 2006b]
- two coiled-coil domains and several conserved primary sequences block in the central part of Mrs2p; Saccharomyces cerevisiae [Weghuber 2006]
- x * 37000, SDS-PAGE; Gallus gallus [Deason-Towne 2011]
- homopentamer; Salmonella enterica [Moomaw 2010]
- homotetramer (SDS-PAGE); Escherichia coli [Wang 2006]
- monomer (1 * 100000, SDS-PAGE); Escherichia coli [Subramani 2016]
- oligomer (Alr1p is at least a tetramer, Alr1p and Alr2p form homooligomers, but heteroligomers when overexpressed, the oligomerization of Alr1p results in a dominant negative action on the protein); Saccharomyces cerevisiae [Papp-Wallace 2007]
- oligomer (Alr2p forms homooligomers, but heteroligomers when overexpressed); Saccharomyces cerevisiae [Papp-Wallace 2007]
- pentamer (5 * 42000, about, SDS-PAGE); Escherichia coli, Arabidopsis thaliana, Methanocaldococcus jannaschii [Maguire 2006b]
- pentamer (5 * 42000, about, SDS-PAGE, CorA is a homopentamer with two transmembrane domains per monomer, the first of which forms the ion conduction pathway, CorA structure analysis, overview); Salmonella enterica subsp. enterica serovar Typhimurium [Maguire 2006b]
- pentamer (5 * 42000, about, SDS-PAGE, a funnel-shaped homopentamer with two transmembrane helices per monomer, the large cytosolic domain forms the funnel, overview); Thermotoga maritima [Maguire 2006b]
- pentamer (CorA); Escherichia coli, Thermotoga maritima, Saccharomyces cerevisiae [Papp-Wallace 2007]
- pentamer (crystallization data); Thermotoga maritima [Lunin 2006, Eshaghi 2006]
- pentamer (the CorA monomer has a C-terminal membrane domain containing two transmembrane segments, and a large, highly negatively charged N-terminal cytoplasmic soluble domain, the enzyme forms a homopentamer shaped like a funnel, which interacts with the ring of positive charges external to the ion conduction pathway at the cytosolic membrane interface, in the membrane); Thermotoga maritima [Maguire 2006a]
- tetramer (cross-linking experiments); Bacillus subtilis, Methanocaldococcus jannaschii [Warren 2004]
- tetramer (cross-linking experiments with wild-type and mutants carrying additional Cys residues or lacking Cys residues); Salmonella enterica [Warren 2004]
- x * 55000, about, recombinant HA-tagged wild-type and mutant enzymes, SDS-PAGE; Saccharomyces cerevisiae [Schindl 2007]

Molecular weight:
- 102000 Da (MgtB); Salmonella enterica subsp. enterica serovar Typhimurium [Moncrief 1998, Smith 1998d]
- 102000 Da (SDS-PAGE); Salmonella enterica subsp. enterica serovar Typhimurium [Snavely 1991a]
- 102000 Da (sequence analysis); Salmonella enterica subsp. enterica serovar Typhimurium [Maguire 1992b]
- 105000 Da (two-dimensional SDS-PAGE); Rattus norvegicus [Taffet 1992]
- 132000 Da (gel filtration, recombinant periplasmic domain); Escherichia coli [Wang 2006]
- 22500 Da (MgtC); Salmonella enterica subsp. enterica serovar Typhimurium [Moncrief 1998]
- 37000 Da; Escherichia coli [Smith 1995]
- 37000 Da (SDS-PAGE, CorA); Salmonella enterica subsp. enterica serovar Typhimurium [Smith 1995, Smith 1998d]
- 37000 Da (x * 37000, SDS-PAGE); Gallus gallus [Deason-Towne 2011]
- 39000 Da; Escherichia coli [Smith 1993b]
- 39000 Da (SDS-PAGE, CorA); Salmonella enterica subsp. enterica serovar Typhimurium [Smith 1993b]
- 42000 Da (5 * 42000, about, SDS-PAGE); Escherichia coli, Arabidopsis thaliana, Methanocaldococcus jannaschii [Maguire 2006b]
- 42000 Da (5 * 42000, about, SDS-PAGE, CorA is a homopentamer with two transmembrane domains per monomer, the first of which forms the ion conduction pathway, CorA structure analysis, overview); Salmonella enterica subsp. enterica serovar Typhimurium [Maguire 2006b]
- 42000 Da (5 * 42000, about, SDS-PAGE, a funnel-shaped homopentamer with two transmembrane helices per monomer, the large cytosolic domain forms the funnel, overview); Thermotoga maritima [Maguire 2006b]
- 55000 x * 55000, about, recombinant HA-tagged wild-type and mutant enzymes, SDS-PAGE; Saccharomyces cerevisiae [Schindl 2007]
- 91000 Da (SDS-PAGE, MgtA); Salmonella enterica subsp. enterica serovar Typhimurium [Tao 1995]

pH optimum:
- 6.8; Rattus norvegicus [Taffet 1992]
- 7.2; Escherichia coli [Subramani 2016]
- 7.2 (assay at); Thermotoga maritima [Payandeh 2008]
- 7.4 (assay at); Salmonella enterica subsp. enterica serovar Typhimurium, Cytobacillus firmus, Methanocaldococcus jannaschii, Rattus norvegicus, Homo sapiens [Maguire 2006b, Liapi 2008, Liapi 2009a, Liapi 2009b, Piskacek 2009, Mujkosova 2008]
- 8 (assay at); Escherichia coli [Datiles 2008]
- 9 (assay at); Mytilus galloprovincialis [Pagliarani 2008]

Temperature optimum:
- 20 °C (assay at); Salmonella enterica subsp. enterica serovar Typhimurium, Escherichia coli [Papp-Wallace 2007]
- 25 °C (assay at); Thermotoga maritima [Payandeh 2008]
- 30 °C (assay at); Mytilus galloprovincialis [Pagliarani 2008]
- 37 °C (assay at); Salmonella enterica subsp. enterica serovar Typhimurium, Escherichia coli, Cytobacillus firmus, Methanocaldococcus jannaschii, Homo sapiens, Rattus norvegicus [Maguire 2006b, Datiles 2008, Piskacek 2009, Devika 2008, Mujkosova 2008]

References:
[Snavely 1991a] Snavely, M.D.; Miller, C.G.; Maguire, M.E. The mgtB Mg2+ transport locus of Salmonella typhimurium encodes a P-type ATPase (1991), J. Biol. Chem., 266, 815-823.
[Taffet 1992] Taffet, G.E.; Tate, C.A. The MgATPase activity of rat cardiac sarcoplasmic reticulum is a function of the calcium ATPase protein (1992), Arch. Biochem. Biophys., 299, 287-294.
[Maguire 1992b] Maguire, M.E. MgtA and MgtB: Prokaryotic P-type ATPases that mediate Mg2+ influx (1992), J. Bioenerg. Biomembr., 24, 319-328.
[Smith 1993b] Smith, R.L.; Banks, J.L.; Snavely, M.D.; Maguire, M.E. Sequence and topology of the CorA magnesium transport systems of Salmonella typhimurium and Escherichia coli (1993), J. Biol. Chem., 268, 14071-14080.
[Tao 1995] Tao, T.; Snavely, M.D.; Farr, S.G.; Maguire, M.E. Magnesium transport in Salmonella typhimurium: mgtA encodes a P-type ATPase and is regulated by Mg2+ in a manner similar to that of the mgtB P-type ATPase (1995), J. Bacteriol., 177, 2654-2662.
[Smith 1995] Smith, R.L.; Maguire, M.E. Distribution of the CorA Mg2+ transport system in gram-negative bacteria (1995), J. Bacteriol., 177, 1638-1640.
[Smith 1998a] Smith, R.L.; Szegedy, M.A.; Kucharski, L.M.; Walker, C.; Wiet, R.M.; Redpath, A.; Kaczmarek, M.T.; Maguire, M.E. The CorA Mg2+ transport protein of Salmonella typhimurium. Mutagenesis of conserved residues in the third membrane domain identifies a Mg2+ pore (1998), J. Biol. Chem., 273, 28663-28669.
[Moncrief 1998] Moncrief, M.B.C.; Maguire, M.E. Magnesium and the role of mgtC in growth of Salmonella typhimurium (1998), Infect. Immun., 66, 3802-3809.
[Smith 1998d] Smith, R.L.; Maguire, M.E. Microbial magnesium transport: unusual transporters searching for identity (1998), Mol. Microbiol., 28, 217-226.
[Sermon 2005] Sermon, J.; Wevers, E.M.; Jansen, L.; De Spiegeleer, P.; Vanoirbeek, K.; Aertsen, A.; Michiels, C.W. CorA affects tolerance of Escherichia coli and Salmonella enterica serovar Typhimurium to the lactoperoxidase enzyme system but not to other forms of oxidative stress (2005), Appl. Environ. Microbiol., 71, 6515-6523.
[Wachek 2006] Wachek, M.; Aichinger, M.C.; Stadler, J.A.; Schweyen, R.J.; Graschopf, A. Oligomerization of the Mg2+-transport proteins Alr1p and Alr2p in yeast plasma membrane (2006), FEBS J., 273, 4236-4249.
[Warren 2004] Warren, M.A.; Kucharski, L.M.; Veenstra, A.; Shi, L.; Grulich, P.F.; Maguire, M.E. The CorA Mg2+ transporter is a homotetramer (2004), J. Bacteriol., 186, 4605-4612.
[Papp 2004] Papp, K.M.; Maguire, M.E. The CorA Mg2+ transporter does not transport Fe2+ (2004), J. Bacteriol., 186, 7653-7658.
[Wang 2006] Wang, S.Z.; Chen, Y.; Sun, Z.H.; Zhou, Q.; Sui, S.F. Escherichia coli CorA periplasmic domain functions as a homotetramer to bind substrate (2006), J. Biol. Chem., 281, 26813-26820.
[Lunin 2006] Lunin, V.V.; Dobrovetsky, E.; Khutoreskaya, G.; Zhang, R.; Joachimiak, A.; Doyle, D.A.; Bochkarev, A.; Maguire, M.E.; Edwards, A.M.; Koth, C.M. Crystal structure of the CorA Mg2+ transporter (2006), Nature, 440, 833-837.
[Eshaghi 2006] Eshaghi, S.; Niegowski, D.; Kohl, A.; Martinez Molina, D.; Lesley, S.A.; Nordlund, P. Crystal structure of a divalent metal ion transporter CorA at 2.9 Angstrom resolution (2006), Science, 313, 354-357.
[Schindl 2007] Schindl, R.; Weghuber, J.; Romanin, C.; Schweyen, R.J. Mrs2p forms a high conductance Mg2+ selective channel in mitochondria (2007), Biophys. J., 93, 3872-3883.
[Maguire 2006a] Maguire, M.E. The structure of CorA: a Mg(2+)-selective channel (2006), Curr. Opin. Struct. Biol., 16, 432-438.
[Payandeh 2006b] Payandeh, J.; Pai, E.F. A structural basis for Mg2+ homeostasis and the CorA translocation cycle (2006), EMBO J., 25, 3762-3773.
[Weghuber 2006] Weghuber, J.;Dieterich, F.; Froschauer, E.M.; Svidova, S.; Schweyen, R.J. Mutational analysis of functional domains in Mrs2p, the mitochondrial Mg2+ channel protein of Saccharomyces cerevisiae (2006), FEBS J., 273, 1198-1209.
[Maguire 2006b] Maguire, M.E. Magnesium transporters: properties, regulation and structure (2006), Front. Biosci., 11, 3149-3163.
[Payandeh 2008] Payandeh, J.; Li, C.; Ramjeesingh, M.; Poduch, E.; Bear, C.E.; Pai, E.F. Probing structure-function relationships and gating mechanisms in the CorA Mg2+ transport system (2008), J. Biol. Chem., 283, 11721-11733.
[Papp-Wallace 2007] Papp-Wallace, K.M.; Maguire, M.E. Bacterial homologs of eukaryotic membrane proteins: the 2-TM-GxN family of Mg2+ transporters (Review) (2007), Mol. Membr. Biol., 24, 351-356.
[Liapi 2008] Liapi, C.; Zarros, A.; Galanopoulou, P.; Theocharis, S.; Skandali, N.; Al-Humadi, H.; Anifantaki, F.; Gkrouzman, E.; Mellios, Z.; Tsakiris, S. Effects of short-term exposure to manganese on the adult rat brain antioxidant status and the activities of acetylcholinesterase, (Na,K)-ATPase and Mg-ATPase: modulation by L-cysteine (2008), Basic Clin. Pharmacol. Toxicol., 103, 171-175.
[Datiles 2008] Datiles, M.J.; Johnson, E.A.; McCarty, R.E. Inhibition of the ATPase activity of the catalytic portion of ATP synthases by cationic amphiphiles (2008), Biochim. Biophys. Acta, 1777, 362-368.
[Liapi 2009a] Liapi, C.; Zarros, A.; Theocharis, S.; Al-Humadi, H.; Anifantaki, F.; Gkrouzman, E.; Mellios, Z.; Skandali, N.; Tsakiris, S. The neuroprotective role of L-cysteine towards the effects of short-term exposure to lanthanum on the adult rat brain antioxidant status and the activities of acetylcholinesterase, (Na+,K+)- and Mg2+-ATPase (2009), Biometals, 22, 329-335.
[Chen 2009] Chen, J.; Li, L.G.; Liu, Z.H.; Yuan, Y.J.; Guo, L.L.; Mao, D.D.; Tian, L.F.; Chen, L.B.; Luan, S.; Li, D.P. Magnesium transporter AtMGT9 is essential for pollen development in Arabidopsis (2009), Cell Res., 19, 887-898.
[Liapi 2009b] Liapi, C.; Kyriakaki, A.; Zarros, A.; Al-Humadi, H.; Stolakis, V.; Gkrouzman, E.; Anifantaki, F.; Skandali, N.; Margaritis, M.; Tsakiris, S. Effects of adult-onset choline deprivation on the activities of acetylcholinesterase, (Na+,K+)- and Mg2+-ATPase in crucial rat brain regions (2009), Food Chem. Toxicol., 47, 82-85.
[Piskacek 2009] Piskacek, M.; Zotova, L.; Zsurka, G.; Schweyen, R.J. Conditional knock-down of hMRS2 results in loss of mitochondrial Mg2+ uptake and cell death (2009), J. Cell. Mol. Med., 13, 693-700.
[Devika 2008] Devika, P.T.; Mainzen Prince, P.S. (-)-Epigallocatechin gallate (EGCG) prevents isoprenaline-induced cardiac marker enzymes and membrane-bound ATPases (2008), J. Pharm. Pharmacol., 60, 125-133.
[Mujkosova 2008] Mujkosova, J.; Ferko, M.; Humenik, P.; Waczulikova, I.; Ziegelhoffer, A. Seasonal variations in properties of healthy and diabetic rat heart mitochondria: Mg2+-ATPase activity, content of conjugated dienes and membrane fluidity (2008), Physiol. Res., 57 Suppl 2, S75-S82.
[Retamal 2009] Retamal, P.; Castillo-Ruiz, M.; Mora, G.C. Characterization of MgtC, a virulence factor of Salmonella enterica Serovar Typhi (2009), PLoS ONE, 4, e5551.
[Pagliarani 2008] Pagliarani, A.; Bandiera, P.; Ventrella, V.; Trombetti, F.; Pirini, M.; Nesci, S.; Borgatti, A.R. Tributyltin (TBT) inhibition of oligomycin-sensitive Mg-ATPase activity in mussel mitochondria (2008), Toxicol. in Vitro, 22, 827-836.
[Moomaw 2010] Moomaw, A.S.; Maguire, M.E. Cation selectivity by the CorA Mg2+ channel requires a fully hydrated cation (2010), Biochemistry, 49, 5998-6008.
[Deason-Towne 2011] Deason-Towne, F.; Perraud, A.L.; Schmitz, C. The Mg2+ transporter MagT1 partially rescues cell growth and Mg2+ uptake in cells lacking the channel-kinase TRPM7 (2011), FEBS Lett., 585, 2275-2278.
[de Azeredo-Oliveira 2012] de Azeredo-Oliveira, M.T.; da Silva, T.L.; Mello, M.L. Mg2+-dependent ATPase activity in Malpighian tubules of Triatoma infestans Klug (2012), Micron, 43, 298-304.
[Hirata 2014] Hirata, Y.; Funato, Y.; Miki, H. Basolateral sorting of the Mg2+ transporter CNNM4 requires interaction with AP-1A and AP-1B (2014), Biochem. Biophys. Res. Commun., 455, 184-189.
[Mao 2014] Mao, D.; Chen, J.; Tian, L.; Liu, Z.; Yang, L.; Tang, R.; Li, J.; Lu, C.; Yang, Y.; Shi, J.; Chen, L.; Li, D.; Luan, S. Arabidopsis transporter MGT6 mediates magnesium uptake and is required for growth under magnesium limitation (2014), Plant Cell, 26, 2234-2248.
[Lin 2018] Lin, L.; Yan, M.; Wu, B.; Lin, R.; Zheng, Z. Expression of magnesium transporter SLC41A1 in the striatum of 6-hydroxydopamine-induced parkinsonian rats (2018), Brain Res. Bull., 142, 338-343 .
[Subramani 2016] Subramani, S.; Perdreau-Dahl, H.; Morth, J.P. The magnesium transporter A is activated by cardiolipin and is highly sensitive to free magnesium in vitro (2016), eLife, 5, e11407 .
[Anhe 2017] Anhe, A.; Azeredo-Oliveira, M. Mg2+-dependent ATPase activity in triatomine salivary glands (Heteroptera, Triatominae) (2017), Iheringia Ser. Zool., 107, e2017031.
[Choi 2017] Choi, E.; Choi, S.; Nam, D.; Park, S.; Han, Y.; Lee, J.S.; Lee, E.J. Elongation factor P restricts Salmonellas growth by controlling translation of a Mg2+ transporter gene during infection (2017), Sci. Rep., 7, 42098 .
[Huang 2021] Huang, Y.; Jin, F.; Funato, Y.; Xu, Z.; Zhu, W.; Wang, J.; Sun, M.; Zhao, Y.; Yu, Y.; Miki, H.; Hattori, M. Structural basis for the Mg2+ recognition and regulation of the CorC Mg2+ transporter (2021), Sci. Adv., 7, eabe6140.